PTGR1
Organism: Homo sapiens
Protein name: Prostaglandin reductase 1

Receptors in cell-cell communication lists:
1. LTB4R (Leukotriene B4 receptor 1): listed by OmniPath ligrecextra; PMID 33037399
2. LTB4R2 (Leukotriene B4 receptor 2): listed by OmniPath ligrecextra; PMID 33037400